MNXR163737: cis-3-alkyl-4-alkyloxetan-2-one carboxy-lyase (cis-alkene-forming)

Reaction: CO2 (MNXM13) + cis-Alkene (MNXM1562526) = a cis-3-alkyl-4-alkyloxetan-2-one (MNXM742212)
Mass and charge balanced.
Compounds:
- CO2 (MNXM13; chebi:16526), CO2, charge 0, SMILES O=C=O
- cis-Alkene (MNXM1562526; keggC:C22504), C2H2*2, charge 0, SMILES [*]/C=C\[*]
- a cis-3-alkyl-4-alkyloxetan-2-one (MNXM742212; chebi:138483), C3H2O2*2, charge 0, SMILES [*][C@@H]1OC(=O)[C@@H]1[*]
EC numbers: 4.1.1.114 (cis-3-alkyl-4-alkyloxetan-2-one decarboxylase)

The same reaction in each source database:
- KEGG R12257 (cis-3-alkyl-4-alkyloxetan-2-one carboxy-lyase (cis-alkene-forming)): cis-3-Alkyl-4-alkyloxetan-2-one <=> cis-Alkene + CO2
